Prkcz, protein kinase C, zeta (Mus musculus)
============================================

Lipid-related gene in the LIPID MAPS Proteome Database (LMP001419). Gene ID 18762. UniProt Q02956, Q3V341.

Synonyms: AI098070; C80388; Pkcz; R74924; aPKCzeta; nPKC-zeta; zetaPKC
Alternate names: protein kinase C zeta type; atypical protein kinase C; protein kinase C zeta subspecies
Map Location: 4 E2 4 86.17 cM
EC Number: 2.7.11.13
Catalytic Activity: ATP + a protein = ADP + a phosphoprotein.
Enzyme Regulation: Atypical PKCs (PRKCI and PRKCZ) exhibit an elevated basal enzymatic activity (that may be due to the interaction with SMG1 or SQSTM1) and are not regulated by diacylglycerol, phosphatidylserine, phorbol esters or calcium ions. Two specific sites, Thr-410 (activation loop of the kinase domain) and Thr-560 (turn motif), need to be phosphorylated for its full activation. Phosphatidylinositol 3,4,5-trisphosphate might be a physiological activator (By similarity). {ECO:0000250}.
Function: Calcium- and diacylglycerol-independent serine/threonine-protein kinase that functions in phosphatidylinositol 3-kinase (PI3K) pathway and mitogen-activated protein (MAP) kinase cascade, and is involved in NF-kappa-B activation, mitogenic signaling, cell proliferation, cell polarity, inflammatory response and maintenance of long-term potentiation (LTP). Upon lipopolysaccharide (LPS) treatment in macrophages, or following mitogenic stimuli, functions downstream of PI3K to activate MAP2K1/MEK1-MAPK1/ERK2 signaling cascade independently of RAF1 activation. Required for insulin-dependent activation of AKT3, but may function as an adapter rather than a direct activator. Upon insulin treatment may act as a downstream effector of PI3K and contribute to the activation of translocation of the glucose transporter SLC2A4/GLUT4 and subsequent glucose transport in adipocytes. In EGF-induced cells, binds and activates MAP2K5/MEK5-MAPK7/ERK5 independently of its kinase activity and can activate JUN promoter through MEF2C. Through binding with SQSTM1/p62, functions in interleukin-1 signaling and activation of NF-kappa-B with the specific adapters RIPK1 and TRAF6. Participates in TNF-dependent transactivation of NF-kappa-B by phosphorylating and activating IKBKB kinase, which in turn leads to the degradation of NF-kappa-B inhibitors. In migrating astrocytes, forms a cytoplasmic complex with PARD6A and is recruited by CDC42 to function in the establishment of cell polarity along with the microtubule motor and dynein. In association with FEZ1, stimulates neuronal differentiation in PC12 cells. In the inflammatory response, is required for the T-helper 2 (Th2) differentiation process, including interleukin production, efficient activation of JAK1 and the subsequent phosphorylation and nuclear translocation of STAT6. May be involved in development of allergic airway inflammation (asthma), a process dependent on Th2 immune response. In the NF-kappa-B-mediated inflammatory response, can relieve SETD6-dependent repression of NF-kappa-B target genes by phosphorylating the RELA subunit at 'Ser-311'. Necessary and sufficient for LTP maintenance in hippocampal CA1 pyramidal cells. In vein endothelial cells treated with the oxidant peroxynitrite, phosphorylates STK11 leading to nuclear export of STK11, subsequent inhibition of PI3K/Akt signaling, and increased apoptosis. {ECO:0000269 PubMed:15987782, ECO:0000269 PubMed:21131967}.
Ptm: CDH5 is required for its phosphorylation at Thr-410. Phosphorylated by protein kinase PDPK1; phosphorylation is inhibited by the apoptotic C-terminal cleavage product of PKN2. Phosphorylation at Thr-410 by PI3K activates the kinase (By similarity). {ECO:0000250}.
Similarity: Belongs to the protein kinase superfamily. AGC Ser/Thr protein kinase family. PKC subfamily. {ECO:0000305}.
Similarity: Contains 1 AGC-kinase C-terminal domain. {ECO:0000305}.
Similarity: Contains 1 OPR domain. {ECO:0000305}.
Similarity: Contains 1 phorbol-ester/DAG-type zinc finger. {ECO:0000255 PROSITE-ProRule:PRU00226}.
Similarity: Contains 1 protein kinase domain. {ECO:0000255 PROSITE-ProRule:PRU00159}.
Subcellular Location: Cytoplasm {ECO:0000250}. Endosome {ECO:0000250}. Cell junction {ECO:0000250}. Note=In the retina, localizes in the terminals of the rod bipolar cells. Associated with endosomes. Presence of KRIT1, CDH5 and RAP1B is required for its localization to the cell junction (By similarity). {ECO:0000250}.
Subunit: Interacts directly with SQSTM1. Forms a ternary complex with SQSTM1 and KCNAB2. Forms another ternary complex with SQSTM1 and GABRR3. Forms a complex with SQSTM1 and MAP2K5 (By similarity). Interacts with PARD6A, PARD6B and PARD6G. Part of a complex with PARD3, PARD6A or PARD6B or PARD6G and CDC42 or RAC1. Interacts with ADAP1/CENTA1. Interacts (via the protein kinase domain) with WWC1. Forms a tripartite complex with WWC1 and DDR1, but predominantly in the absence of collagen. Interacts with PDPK1 (via N-terminal region) (By similarity). {ECO:0000250}.
KEGG pathways: Hippo signaling pathway; PI3K-Akt signaling pathway; Platelet activation; Rap1 signaling pathway
GO function: ATP binding (IEA); potassium channel regulator activity (IEA); protein kinase activity (IDA); protein kinase C activity (IEA); protein serine/threonine kinase activity (IDA); zinc ion binding (IEA)
GO process: actin cytoskeleton reorganization (IEA); activation of phospholipase D activity (IEA); activation of protein kinase B activity (IEA); cell migration (IEA); establishment of cell polarity (ISS); inflammatory response (IEA); insulin receptor signaling pathway (IEA); long-term memory (IEA); long-term synaptic potentiation (ISS); membrane hyperpolarization (IEA); microtubule cytoskeleton organization (IMP); negative regulation of apoptotic process (IEA); negative regulation of hydrolase activity (IEA); negative regulation of insulin receptor signaling pathway (IEA); negative regulation of peptidyl-tyrosine phosphorylation (IEA); negative regulation of protein complex assembly (IEA); neuron projection extension (IGI); peptidyl-serine phosphorylation (IEA); positive regulation of cell-matrix adhesion (IEA); positive regulation of cell proliferation (IEA); positive regulation of ERK1 and ERK2 cascade (ISS); positive regulation of excitatory postsynaptic membrane potential (ISS); positive regulation of glucose import (IEA); positive regulation of insulin receptor signaling pathway (ISS); positive regulation of interleukin-10 secretion (IMP); positive regulation of interleukin-13 secretion (IMP); positive regulation of interleukin-4 production (IMP); positive regulation of interleukin-5 secretion (IMP); positive regulation of NF-kappaB transcription factor activity (ISS); positive regulation of T-helper 2 cell cytokine production (IMP); positive regulation of T-helper 2 cell differentiation (IMP); protein heterooligomerization (IEA); protein kinase C signaling (IEA); protein localization to plasma membrane (IMP); protein phosphorylation (IDA); vesicle transport along microtubule (IEA)
GO component: apical cortex (IDA); apical plasma membrane (IDA); axon hillock (IDA); cell-cell junction (ISS); cell cortex (IDA); cell leading edge (IEA); cytoplasm (IDA); cytosol (IEA); endosome (IEA); extracellular vesicular exosome (IEA); membrane raft (IEA); microtubule organizing center (IGI); myelin sheath abaxonal region (IDA); nuclear envelope (IDA); nuclear matrix (IDA); nucleus (IDA); perinuclear region of cytoplasm (IEA); plasma membrane (IDA); protein complex (IDA); tight junction (IDA)
Domains: AGC-kinase, C-terminal; Diacylglycerol/phorbol-ester binding; Phox/Bem1p; Protein kinase C; Protein kinase C-like, phorbol ester/diacylglycerol-binding domain; Protein kinase domain; Protein kinase, ATP binding site; Protein kinase, C-terminal; Protein kinase-like domain; Serine/threonine-protein kinase, active site; Serine/threonine/dual specificity protein kinase, catalytic domain